YMR027W (SGD:S000004629)
Organism: Saccharomyces cerevisiae S288C
Type: Gene Ontology causal activity model

Annotated activities:
- YMR027W has no recorded biological process [no data found: GO_REF:0000015]
- YMR027W has phosphatase activity; input fructose 1-phosphate [direct assay: PMID 27322068]
Other statements:
- YMR027W (located in cytoplasm) [high throughput direct assay: PMID 14562095]
- YMR027W (located in nucleus) [high throughput direct assay: PMID 14562095]